One subsystem of OptFlux repository model iCM925, a genome-scale metabolic model of an organism that the file does not name: 1 reaction and 1 gene.

1. APAT2
   akg + ala-B <-> glu-L + msa  (cytoplasm)
   Genes: Cbei_4347

Subsystem: beta-Alanine metabolism /// Propanoate metabolism